A compound

## Properties
  Formula: C4H6N2O2S2R2

## Reactions
  L-Cysteine + [Protein]-L-cysteine <=> L-Alanine + this compound (R11528, EC 2.8.1.7)
  [Enzyme]-S-sulfanylcysteine + [Protein]-L-cysteine <=> [Enzyme]-cysteine + this compound (R11529, EC 2.8.1.7)
  Mercaptopyruvate + [Protein]-L-cysteine <=> Pyruvate + this compound (R12689, EC 2.8.1.2)
  this compound + Thioredoxin <=> Hydrogen sulfide + [Protein]-L-cysteine + Thioredoxin disulfide (R12690, EC 2.8.1.2)
  this compound + 2 Protein N6-(lipoyl)lysine + 3 H2O <=> [Protein]-L-cysteine + 2 [Protein]-N6-[(R)-dihydrolipoyl]-L-lysine + Sulfite (R13542, EC 1.8.4.17)

This compound is [Protein]-S-sulfanyl-L-cysteine.
KEGG compound C21440

## Comment
  Generic compound in reaction hierarchy

## Cross-references
  PubChem: 329728063
